Organism: Homo sapiens
Type: enzyme
EC: 4.2.1.-
Location: Nucleus
General function: Involved in chromatin binding
Specific function: Acts as repressor of transcription (By similarity). Has histone acetyltransferase activity, with a preference for histone H4.
Domains: Chromo (PF00385), ECH (PF00378)

## Reactions
Acetyl-CoA+[histone] = Coenzyme A+acetyl-[histone] (experimental data)

## Associated metabolites
Acetyl-CoA; Coenzyme A

## Gene Ontology
Biological process: histone acetylation; spermatogenesis; transcription, DNA-dependent; regulation of transcription, DNA-dependent
Cellular component: nucleus
Component: chromatin; chromosomal part; intracellular organelle part; organelle part; nucleus; intracellular membrane-bounded organelle; membrane-bounded organelle; organelle
Function: chromatin binding; binding; catalytic activity
Molecular function: histone acetyltransferase activity
Process: cellular component organization at cellular level; cellular process; organelle organization; metabolic process; chromosome organization; chromatin organization; chromatin assembly or disassembly

## References
PMID 14574404, PMID 15489334, PMID 18669648, PMID 18187866, PMID 10192397, PMID 12072557, PMID 17974005, PMID 18220336, PMID 19007248, PMID 16565220

Protein: Chromodomain Y-like protein (gene CDYL, UniProt Q9Y232, HMDBP10702, locus 6p25.1); also called CDY-like